Calreticulin nuclear translocalization alleviates CaM/CaMKII/CREB signaling pathway to enhance chemosensitivity in HDAC inhibitor-resistant hepatocellular carcinoma cells
Calreticulin nuclear translocalization alleviates CaM/CaMKII/CREB signaling pathway to enhance chemosensitivity in HDAC inhibitor-resistant hepatocellular carcinoma cells. Yi-Sheng Liu, et al. Aging (Albany NY). 2022 Jun 30;14(12):5097-5115. PMC9271289, F5

Mechanism of CRT-mediated chemosensitivity in HCC cells via nucleus translocation and reduction in CaM/CaMKII/CREB signaling. We revealed that decreased expression of CRT lead to down-regulated the chemosensitivity of HDACi in HCC cells. Moreover, we also obtain that CRT translocation into the nucleus is an important mechanism of chemoresistance and HDACi-induced cell apoptosis in HCC cells.

Possible Homo sapiens genes, matched automatically to the figure's text: HDAC4, HDAC6, HDAC1, HDAC3
